HSF
Organism: Homo sapiens
Source: Lambert2018, binding domain

Members (6):
1. HSF1, HSF2, HSF4, HSF5, HSFX2, HSFY2